Targeting Long Non-Coding RNAs in Hepatocellular Carcinoma: Progress and Prospects
Targeting Long Non-Coding RNAs in Hepatocellular Carcinoma: Progress and Prospects. Xinrong Lin, et al. Front Oncol. 2021;11:670838. PMC8267409, F3

(A) Signaling pathway of UCA1: UCA1 affects cell metastasis, proliferation, and apoptosis by up-regulating FGFR1–ERK pathway. (B) Signaling pathway of TUC338: TUC338 affects cell proliferation by down-regulating Pax6 and P53. (C) Signaling pathway of CCAT1: CCAT1 affects cell proliferation and migration by regulating let-7, c-Myc, and HMGA2. (D) Signaling pathway of HOTTIP: HOTTIP affects cell proliferation by down-regulating AGO2.

Candidate Homo sapiens genes, from OCR of the figure and alias matching: SND1, HMGA2, PAX6, AGO2, HOTTIP, DHFR, ZEB2, BCL2
